TRBV7-9: pathway-derived functional interactions
Reactome functional interaction network. Organism: Homo sapiens.

- TRBV7-9 acts on [catalysis, same complex, shared input] ZAP70.
- TRBV7-9 acts on [catalysis] GRAP2, LAT, LCP2, PLCG1, PRKCQ.
- TRBV7-9 acts on and is acted on by [catalysis, same complex, shared input] CD247, CD3D, CD3E, CD3G, CD4, HLA-DPA1, HLA-DPB1, HLA-DQA1, HLA-DQA2, HLA-DQB1, HLA-DQB2, HLA-DRA, HLA-DRB1, HLA-DRB3, HLA-DRB4, HLA-DRB5, LCK, TRAC, TRAV19, TRAV29DV5, TRAV8-4.
- TRBV7-9 acts on and is acted on by [catalysis, shared input] TRBC1, TRBV12-3.
- TRBV7-9 is acted on by [catalysis] CD274, CSK, PAG1, PDCD1, PDCD1LG2, PTPN11, PTPN22, PTPN6.
- TRBV7-9 is functionally linked, without direction, to [catalysis, inhibition] PTPRC, PTPRJ.
- TRBV7-9 is functionally linked, without direction, to [same complex, shared input] B2M, CD1A, CD1B, CD1C, CD1D, HLA-A, HLA-B, HLA-C, HLA-E, HLA-F, HLA-G, HLA-H.
- TRBV7-9 is functionally linked, without direction, to [same complex] CD8A, CD8B.
- TRBV7-9 is inhibited by (-) [inhibition] CD101.